Organism: Homo sapiens

Regulation collected from pathway and interaction resources:
1. XBP1 (X-box-binding protein 1) induces transcription of [this gene product] [ExTRI, TRRUST, DoRothEA confidence D; PMID 16539657, 16950141]
2. microRNAs without a cited paper, each targets the mRNA of [this gene product]: hsa-miR-21 [miR2Disease]
3. Binding partners, no direction known: EIF6 [HPRD, SPIKE; PMID 16169070]

Intercellular roles and location: intracellular, transmembrane

Target: WFS1
Identifier: O76024
Protein name: Wolframin